EC 4.3.1.27: threo-3-hydroxy-D-aspartate ammonia-lyase

Other names: D-threo-3-hydroxyaspartate dehydratase
Class: Lyases (EC 4.-.-.-) > Carbon-nitrogen lyases (EC 4.3.-.-) > Ammonia-lyases (EC 4.3.1.-)
Reaction catalysed:
- (3R)-3-hydroxy-D-aspartate = oxaloacetate + NH4(+)
Rhea reactions: (3R)-3-hydroxy-D-aspartate = oxaloacetate + NH4(+) (RHEA:27942)
Comments:
- The enzyme, purified from the bacterium Delftia sp. HT23, also has activity against L-threo-3-hydroxyaspartate, L-erythro-3-hydroxyaspartate, and D-serine.
- Different from EC 4.3.1.20 and EC 4.3.1.16.
- Requires a divalent cation such as Mn(2+), Co(2+) or Ni(2+).
Cofactors recorded on its proteins: pyridoxal 5'-phosphate (1), Mn(2+) (1), Co(2+) (1), Ni(2+) (1)

Swiss-Prot proteins (1 in 1 organisms):
- Delftia sp. (strain HT23): dthadh (B2DFG5)
